MNXR122811: RXN-9422.c

Reaction: NADH + H(+) + (3S)-3-isopropenyl-6-oxoheptanoate = (3S,6R)-6-hydroxy-3-isopropenylheptanoate + NAD(+)
Mass and charge balanced.

The same reaction in each source database:
- MetaCyc RXN-9422: (3S,6R)-6-hydroxy-3-isopropenyl-heptanoate + NAD+ => H+ + (3S)-3-isopropenyl-6-oxoheptanoate + NADH
- ModelSEED rxn25561 (RXN-9422.c): NAD + (3S,6R)-6-hydroxy-3-isopropenyl-heptanoate = NADH + H+ + (3S)-3-Isopropenyl-6-oxoheptanoate
